Reaction: NADH (MNXM10) + H(+) (MNXM1) + (1R,4S)-1-hydroxylimonen-2-one (MNXM734443) = (1R,2R,4S)-limonene-1,2-diol (MNXM2884) + NAD(+) (MNXM8)
Mass and charge balanced.

The same reaction in each source database:
- KEGG: (1R,2R,4S)-Limonene-1,2-diol + NAD+ <=> (1R,4S)-1-Hydroxy-2-oxolimonene + NADH + H+
- MetaCyc: (1R,2R,4S)-limonene-1,2-diol + NAD+ => (1R,4S)-1-hydroxymenth-8-en-2-one + NADH + H+
- Rhea: (1R,2R,4S)-limonene-1,2-diol + NAD(+) = (1R,4S)-1-hydroxylimonen-2-one + NADH + H(+)
- ModelSEED: NAD + (1R,2R,4S)-Limonene-1,2-diol = NADH + H+ + (1R,4S)-1-Hydroxy-2-oxolimonene

Names: (1R,2R,4S)-menth-8-ene-1,2-diol:NAD+ 2-oxidoreductase; NAD+-dependent limonene-1,2-diol dehydrogenase; R09388; limonene-1,2-diol dehydrogenase; menth-8-ene-1,2-diol:NAD+ oxidoreductase
EC numbers: 1.1.1.297 (limonene-1,2-diol dehydrogenase)
Source identifiers: KEGG R09388, MetaCyc RXN-9948, Rhea 32379, ModelSEED rxn16225
MetaNetX MNXR112816
